Pathway figure: MSK-Mediated Phosphorylation of Histone H3 Ser28 Couples MAPK Signalling with Early Gene Induction and Cardiac Hypertrophy
Paper: MSK-Mediated Phosphorylation of Histone H3 Ser28 Couples MAPK Signalling with Early Gene Induction and Cardiac Hypertrophy. Emma L. Robinson, et al. Cells. 2022 Feb;11(4):604. PMC8870627, F5
Text mining of the figure suggests these Homo sapiens genes: H1-0, H1-1, H1-2, H1-3, H1-4, H1-5, H1-6, H1-7, H1-8, H1-10, H2AB1, H2AJ, H2AZ2, H2AX, MACROH2A1, MACROH2A2, H2AZ1, H2AC1, H2AC6, H2AC7, H2AC12, H2AC14, H2AC21, H2AC20, H2AC25, H2BC1, H2BC3, H2BC5, H2BC9, H2BC11, H2BC12, H2BC13, H2BC14, H2BC15, H2BC17, H2BC18, H2BC19P, H2BC20P, H2BC21, H2BC26, H2BC12L, H2BW2, H2BW1, H3-4, H3-5, H4C7, EIF2AK3, SMARCA4, FOS, FOSB, JUN, JUNB, JUND

Caption: Graphical abstract of main findings of this study indicating pathway by which MSK couples GPCR activation with IEG induction during the cardiac hypertrophic response.
